EC 3.2.1.4: cellulase (BRENDA) (part 36 of 49)
Reaction: endohydrolysis of (1->4)-beta-D-glucosidic linkages in cellulose, lichenin and cereal beta-D-glucans

Temperature optimum (continued):
- 60 °C (recombinant wild-type enzyme); Stegonsporium opalus [Zheng 2018]
- 60 °C (wild-type CtGH5 and chimeric mutant CtGH1-CtGH5 F194A); Acetivibrio thermocellus [Nath 2019]
- 60 °C (wild-type and mutants); Thermochaetoides thermophila [Chen 2018a]
- 60-65 °C; Bacillus subtilis [Yang 2010]
- 60-70 °C; Mycothermus thermophilus, uncultured bacterium [Meleiro 2017, Zhao 2018]
- 61-80 °C; Talaromyces verruculosus [Merzlov 2015]
- 62 °C; Acetivibrio thermocellus [Ng 1988]
- 64 °C (wild-type); Trichoderma reesei [Trudeau 2014]
- 65 °C; Bacillus subtilis, Bacillus sp. (in: Bacteria), Paenibacillus barcinonensis, Bacillus vallismortis, Thermothelomyces thermophilus, Thermothielavioides terrestris, Mycothermus thermophilus, Cellulomonas fimi, Acetivibrio thermocellus, Gloeophyllum trabeum [Aa 1994, Mawadza 2000, Asha 2012, Gaur 2015, Roy 1990, Breuil 1986, Arifoglu 2000, Silva 2013, de Cassia Pereira 2015, Saxena 2018, Jeng 2019, Berto 2019]
- 65 °C (50-70, determnined at 30-80°C, pH 7 for 30 min); Phialophora sp. CGMCC 3328 [Zhao 2012]
- 65 °C (cellulase III, substrate: carboxymethylcellulose); Thermoascus aurantiacus [Tong 1980]
- 65 °C (endoglucanase EG25); Chrysosporium lucknowense [Bukhtojarov 2004a]
- 65 °C (hydrolysis of yeast glucan with cellulase I or hydrolysis of carboxymethylcellulose with cellulase III); Thermoascus aurantiacus [Shepherd 1988]
- 65 °C (parental xylanase); Teleogryllus emma [Chen 2018b]
- 65 °C (whole enzyme); Streptomyces rochei [Irdani 1996]
- 65 °C (wild-type); Alicyclobacillus acidocaldarius [Younesi 2016]
- 65 °C (wild-type cellulase Xf818 and recombinant His-tagged cellulase Xf818his); Xylella fastidiosa [Wulff 2006]
- 65-70 °C; Melanocarpus albomyces [Miettinen-Oinonen 2004b]
- 65-70 °C (endoglucanase EG47); Chrysosporium lucknowense [Bukhtojarov 2004b]
- 66 °C (hydrolysis of carboxymethylcellulose); Sporotrichum pulverulentum [Goksoyr 1980]
- 68 °C (activity on filter paper and carboxymethyl cellulose); Thermothelomyces thermophilus [Margaritis 1981]
- 70 °C; Lenzites trabea, Aspergillus niger, Melanocarpus albomyces, Bacillus sp. (in: Bacteria), Syncephalastrum racemosum, Fusarium oxysporum, Humicola insolens, Xanthomonas sp. EC102, uncultured bacterium, Thermoascus aurantiacus, Aspergillus fumigatus, Thermothelomyces thermophilus, Dictyoglomus turgidum, Thermochaetoides thermophila, Phanerodontia chrysosporium, Aspergillus tubingensis [Herr 1978, Akiba 1995, Miettinen-Oinonen 2004a, Mawadza 2000, Wonganu 2008, Rawat 2015, Olajuyigbe 2016, Xu 2015b, Woo 2014, Okano 2015, Zhao 2015, Kawamori 1987, Dave 2015, Moretti 2012, Miettinen-Oinonen 2004b, Fusco 2018, Zhou 2017, Godoy 2018, Prajapati 2018]
- 70 °C (carboxymethyl cellulose); Geobacillus sp. [Rastogi 2010]
- 70 °C (deletion variants CelEM1, CelEM2 and CelEM3); Acetivibrio thermocellus [Abdeev 2001]
- 70 °C (endoglucanase EG44); Chrysosporium lucknowense [Bukhtojarov 2004a]
- 70 °C (endoglucanase EG51); Chrysosporium lucknowense [Bukhtojarov 2004b]
- 70 °C (enzyme is thermoactive); Pseudomonas putida [Hilterhaus 2008]
- 70 °C (hydrolysis of carboxymethylcellulose); Thermothelomyces heterothallicus [Sen 1982]
- 70 °C (isoform cellobiohydrolase II); Thermochaetoides thermophila [Ganju 1989]
- 70 °C (xylanase activity of the fusion enzyme (EG-M-Xyn) of endoglucanase (cellulase) from Teleogryllus emma and xylanase from Thermomyces lanuginosus); Teleogryllus emma [Chen 2018b]
- 74 °C (endoglucanase A); Athelia rolfsii [Lachke 1988]
- 74 °C (endoglucanase E1); Thermobifida fusca [Robson 1989]
- 75 °C (carboxymethyl cellulose); Bacillus sp. (in: Bacteria) [Rastogi 2010]
- 75 °C (cellulase I, substrate: carboxymethylcellulose); Thermoascus aurantiacus [Tong 1980]
- 75 °C (enzyme form EGA); Acetivibrio thermocellus [Robson 1989]
- 75 °C (hydrolysis of carboxymethylcellulose with cellulase I); Thermoascus aurantiacus [Shepherd 1988]
- 75 °C (isoform cellobiohydrolase I); Thermochaetoides thermophila [Ganju 1989]
- 75 °C (presence of tris-(2-hydroxyethyl)-methylammonium methylsulfate); Aspergillus niger [Bose 2011]
- 75-80 °C; Rasamsonia emersonii [Coughlan 1988b]
- 75-80 °C (endocellulases I, endocellulases II, endocellulases III, endocellulases IV, substrate: carboxymethyl cellulose, pH 5.0); Rasamsonia emersonii [Moloney 1985]
- 79.8 °C; Fervidobacterium nodosum Rt17-B1 [Zheng 2009]
- 80 °C; Acidothermus cellulolyticus, Saccharolobus solfataricus, Thermosipho sp. LD-2008, Alicyclobacillus vulcanalis, Thermotoga maritima, Fervidobacterium nodosum [Sun 2007, Huang 2005a, Dipasquale 2014, Boyce 2015, Huang 2005b, Datta 2010, Mohammad 2019]
- 80 °C (assay at); Pyrococcus horikoshii, Pyrococcus furiosus [Kishishita 2015]
- 80 °C (hydrolysis of carboxymethylcellulose); Aquifex aeolicus [Kim 2000]
- 81 °C (mutant T57N/E53D/S79P/T80E/V101I/S133R/N155E/G189S/F191V/T233V/G239E/V265T/D271Y/G293A/S309W/S318P); Trichoderma reesei [Trudeau 2014]
- 85 °C; Caldicellulosiruptor saccharolyticus [Saul 1990]
- 85 °C (assay at); Pyrococcus horikoshii, Pyrococcus furiosus [Kim 2011a, Ando 2002, Bragatto 2012, Kim 2011b, Datta 2010]
- 85 °C (chimeric fusion protein CelA-SSO1949-CelA, that consists of 70 amino acids CelA followed by 163 amino acids SSO1949 and 29 amino acids CelA); Thermotoga maritima, Saccharolobus solfataricus [Kufner 2013]
- 85 °C (hybrid protein (CelA-SSO1949-CelA) based on beta-endoglucanase from Sulfolobus solfataricus P2 and beta-endoglucanase from Thermotoga maritima); Saccharolobus solfataricus [Kufner 2013]
- 85 °C (wild-type); Thermotoga maritima [Cheng 2012, Zhang 2015b]
- 90 °C; Thermotoga maritima, Saccharolobus solfataricus, Rasamsonia emersonii [Rahman 2002, Klose 2012, Wang 2014]
- 90 °C (enzyme recombinantly expressed in Sulfolobus solfataricus); Saccharolobus solfataricus [Girfoglio 2012]
- 90 °C (mutant enzyme C106A/C159A/C372A/C412A); Pyrococcus horikoshii [Kang 2007a]
- 90 °C (recombinant wild-type enzyme); Rasamsonia emersonii [Zheng 2018]
- 90-95 °C; uncultured bacterium [Leis 2015]
- 95 °C; Saccharolobus solfataricus, Thermotoga petrophila [Maurelli 2008, Ul Haq 2015]
- 95 °C (native enzyme); Thermotoga maritima [Kufner 2013]
- 95-100 °C (recombinant enzyme); Saccharolobus shibatae [Boyce 2018]
- 97 °C; Pyrococcus horikoshii [Ando 2002, Datta 2010]

Temperature range:
- cold-active endoglucanase; Rhodococcus sp. [Zeng 2018]
- more than 80% of maximal activity is observed for Bx-ENG-3 at 70°C; Bursaphelenchus xylophilus [Shibuya 2008]
- 10 °C (60% of maximum activity); Cryptopygus antarcticus [Song 2017]
- 10-60 °C (optimum temperature is 30°C, over 60% of maximal activity in the range of 10-50°C, 13% at 60°C, no activity at 70-80°C, profile overview); uncultured bacterium [Khalili Ghadikolaei 2018]
- 10-70 °C (and above, activity range, profile overview. Over 70% activity at 30-65°C); Rhodococcus sp. [Zeng 2018]
- 20 °C (30% of maximum activity); Bellamya chinensis laeta [Ueda 2016]
- 20 °C (50% of maximum activity); Phanerodontia chrysosporium [Huy 2016a, Huy 2016b]
- 20 °C (79% of maximum activity); Paenibacillus sp. Y2 [Lee 2017]
- 20-60 °C (20°C: about 40% of maximal activity, 60°C: about 25% of maximal activity, CMCase 1); Streptomyces reticuli [Wachinger 1989]
- 20-60 °C (20°C: about 50% of maximal activity, 60°C: about 30% of maximal activity); Aspergillus niger [Hurst 1977]
- 20-60 °C (20°C: about 55% of maximal activity, 60°C: about 60% of maximal activity); Lysobacter sp. [Ogura 2006]
- 20-80 °C (20°C: 65.9% of maximal activity, 80°C: 72.3% of maximal activity, substrate: carboxymethylcellulose); Bacillus amyloliquefaciens [Lee 2008]
- 20-80 °C (20°C: about 40% of maximal activity, 80°C: about 70% of maximal activity, crude enzyme); Haloarcula sp. [Li 2013b]
- 20-80 °C (20°C: about 40% of maximal activity, 80°C: about 80% of maximal activity); Haloarcula sp. [Li 2013a]
- 20-80 °C (more than 50% of maximum activity); Phanerodontia chrysosporium [Huy 2016a]
- 23-37 °C (more than 80% of maximal activity between pH 5.8 and pH 7.3); Fibrobacter succinogenes [Forano 1994]
- 25-55 °C (25°C: about 50% of maximal activity, 55°C: about 15% of maximal activity); Aspergillus candidus [Ortega 1985]
- 25-70 °C; Reticulitermes speratus [Ni 2010]
- 25-70 °C (activity range, profile overview); Sclerotinia sclerotiorum [Chahed 2014]
- 25-80 °C (activity rpofile, overview); Bispora sp. MEY-1 [Luo 2010]
- 25-90 °C (over 60% of maximal activity within this range, profile overview); Aspergillus glaucus [Li 2018a]
- 27-60 °C (27°C: about 30% of maximal activity, 60°C: about 50% of maximal activity, CMCase 2); Streptomyces reticuli [Wachinger 1989]
- 30-50 °C (30°C: 76% of maximal activity, 80°C: 89% of maximal activity); unidentified microorganism [Voget 2006]
- 30-60 °C (activity range); Streptomyces ruber [El-Sersy 2010]
- 30-65 °C (over 50% activity within this range, profile overview); Fomitopsis palustris [Cha 2018]
- 30-70 °C (30°C: 20% relative activity, respectively, 70°C: 70% relative activity); Phialophora sp. CGMCC 3328 [Zhao 2012]
- 30-70 °C (30°C: 30% relative activity, respectively, 70°C: 70% relative activity); Phialophora sp. CGMCC 3328 [Zhao 2012]
- 30-70 °C (30°C: about 45% of maximal activity, 70°C: about 35% of maximal activity); Irpex lacteus [Kanda 1980]
- 30-70 °C (30°C: about 60% of maximal activity, 70°C: about 30% of maximal activity); Mucor circinelloides [Saha 2004]
- 30-70 °C (30°C: about 65% of maximal activity, 70°C: about 40% of maximal activity); Aspergillus niger [Okada 1985]
- 30-70 °C (30°C: about 90% of maximal activity, 70°C: about 60% of maximal activity); Bacillus subtilis [Ma 2020]
- 30-74 °C (activity range, low activity at 30°C, inactivation at 74°C); Cellulomonas fimi [Saxena 2018]
- 30-75 °C (30°C: about 55% of maximal activity, 75°C: about 60% of maximal activity, endoglucanase EG28); Chrysosporium lucknowense [Bukhtojarov 2004a]
- 30-80 °C (30°C: about 65% of maximal activity, 80°C: about 90% of maximal activity); Fusarium verticillioides [Matsumoto 1974]
- 30-80 °C (activity range of Rucel5B, profile, overview); uncultured rumen bacterium [Bao 2011]
- 30-90 °C (activity range, profile overview); Thermochaetoides thermophila [Hua 2018]
- 32-85 °C (more than 50% of maximum activity within); Talaromyces verruculosus [Merzlov 2015]

References:
[Shepherd 1988] Shepherd, M.G.; Cole, A.L.; Tong, C.C. Cellulases from Thermoascus aurantiacus (1988), Methods Enzymol., 160, 300-307.
[Forano 1994] Forano, E.; Broussolle, V.; Gaudet, G.; Bryant, J.A. Molecular cloning, expression, and characterization of a new endoglucanase gene from Fibrobacter succinogenes S85 (1994), Curr. Microbiol., 28, 7-14.
[Robson 1989] Robson, L.M.; Chambliss, G.H. Cellulases of bacterial origin (1989), Enzyme Microb. Technol., 11, 626-644.
[Wachinger 1989] Wachinger, G.; Bronnenmeier, K.; Staudenbauer, W.L.; Schrempf, H. Identification of mycelium-associated cellulase from Streptomyces reticuli (1989), Appl. Environ. Microbiol., 55, 2653-2657.
[Coughlan 1988b] Coughlan, M.P.; Moloney, A.P. Isolation of 1,4-beta-D-glucan 4-glucanohydrolase of Talaromyces emersonii (1988), Methods Enzymol., 160, 363-368.
[Ng 1988] Ng, T.K.; Zeikus, J.G. Endoglucanase from Clostridium thermocellum (1988), Methods Enzymol., 160, 351-355.
[Lachke 1988] Lachke, A.H.; Deshpande, M.V. Sclerotium rolfsii: status in cellulase research (1988), FEMS Microbiol. Rev., 54, 177-194.
[Aa 1994] Aa, K.; Flengsrud, R.; Lindahl, V.; Tronsmo, A. Characterization of production and enzyme properties of an endo-beta-1,4-glucanase from Bacillus subtilis CK-2 isolated from compost soil (1994), Antonie van Leeuwenhoek, 66, 319-326.
[Irdani 1996] Irdani, T.; Perito, B.; Mastromei, G. Characterization of a Streptomyces rochei endoglucanase (1996), Ann. N. Y. Acad. Sci., 782, 173-181.
[Okada 1985] Okada, G. Purification and properties of a cellulase from Aspergillus niger (1985), Agric. Biol. Chem., 49, 1257-1265.
[Ortega 1985] Ortega, J. Some characteristics of the cellulase of Aspergillus candidus (1985), Biotechnol. Lett., 7, 109-112.
[Sen 1982] Sen, S.; Abraham, T.K.; Chakrabarty, S.L. Characteristics of the cellulase produced by Myceliophthora thermophila D-14 (1982), Can. J. Microbiol., 28, 271-277.
[Goksoyr 1980] Goksoyr, J.; Eriksen, J. Cellulases (1980), Econ. Microbiol., 5, 283-330.
[Kanda 1980] Kanda, T.; Wakabayashi, K.; Nisizawa, K. Purification and properties of a lower-molecular-weight endo-cellulase from Irpex lacteus (Polyporus tulipiferae) (1980), J. Biochem., 87, 1625-1634.
[Herr 1978] Herr, D.; Baumer, F.; Dellweg, H. Purification and properties of an extracellular endo-1,4-beta-glucanase from Lenzites trabea (1978), Arch. Microbiol., 117, 287-292.
[Hurst 1977] Hurst, P.L.; Nielsen, J.; Sullivan, P.A.; Shepherd, M.G. Purification and properties of a cellulase from Aspergillus niger (1977), Biochem. J., 165, 33-41.
[Matsumoto 1974] Matsumoto, K.; Endo, Y.; Tamiya, N.; Kano, M.; Miyauchi, K.; Abe, J. Studies on cellulase produced by the phytopathogens. Purification and enzymatic properties of cellulase of Fusarium moniliforme (1974), J. Biochem., 76, 563-572.
[Akiba 1995] Akiba, S.; Kimura, Y.; Yamamoto, K.; Kumagai, H. Purification and characterization of a protease-resistant cellulase from Aspergillus niger (1995), J. Ferment. Bioeng., 79, 125-130.
[Kim 2000] Kim, J.O.; Park, S.R.; Lim, W.J.; Ryu, S.K.; Kim, M.K.; An, C.L.; Cho, S.J.; Park, Y.W.; Kim, J.H.; Yun, H.D. Cloning and characterization of thermostable endoglucanase (Cel8Y) from the hyperthermophilic Aquifex aeolicus VF5 (2000), Biochem. Biophys. Res. Commun., 279, 420-426.
[Abdeev 2001] Abdeev, R.M.; Goldenkova, I.V.; Musiychuk, K.A.; Piruzian, E.S. Exploring the properties of thermostable Clostridium thermocellum cellulase CelE for the purpose of its expression in plants (2001), Biochemistry, 66, 808-813.
[Miettinen-Oinonen 2004a] Miettinen-Oinonen, A.; Londesborough, J.; Joutsjoki, V.; Lantto, R.; Vehmaanpera, J. Three cellulases from Melanocarpus albomyces for textile treatment at neutral pH (2004), Enzyme Microb. Technol., 34, 332-341.
[Rahman 2002] Rahman, M.; Bhuiyan, S.H.; Nirasawa, S.; Kitaoka, M.; Hayashi, K. Characterization of an endo-beta-1,4-glucanase of Thermotoga maritima expressed in Escherichia coli (2002), J. Appl. Glycosci., 49, 487-495.
[Mawadza 2000] Mawadza, C.; Hatti-Kaul, R.; Zvauya, R.; Mattiasson, B. Purification and characterization of cellulases produced by two Bacillus strains (2000), J. Biotechnol., 83, 177-187.
[Bukhtojarov 2004a] Bukhtojarov, F.E.; Ustinov, B.B.; Salanovich, T.N.; Antonov, A.I.; Gusakov, A.V.; Okunev, O.N.; Sinitsyn, A.P. Cellulase complex of the fungus Chrysosporium lucknowense: isolation and characterization of endoglucanases and cellobiohydrolases (2004), Biochemistry, 69, 542-551.
[Bukhtojarov 2004b] Bukhtojarov, F.E.; Ustinov, B.B.; Salanovich, T.N.; Antonov, A.I.; Gusakov, A.V.; Okunev, O.N.; Sinitsyn, A.P. Cellulase complex of the fungus Chrysosporium lucknowense: isolation and characterization of endoglucanases and cellobiohydrolases (2004), Biokhimiya, 69, 542-551.
[Saha 2004] Saha, B.C. Production, purification and properties of endoglucanase from a newly isolated strain of Mucor circinelloides (2004), Proc. Biochem., 39, 1871-1876.
[Sun 2007] Sun, Y.; Cheng, J.J.; Himmel, M.E.; Skory, C.D.; Adney, W.S.; Thomas, S.R.; Tisserat, B.; Nishimura, Y.; Yamamoto, Y.T. Expression and characterization of Acidothermus cellulolyticus E1 endoglucanase in transgenic duckweed Lemna minor 8627 (2007), Biores. Technol., 98, 2866-2872.
[Lee 2008] Lee, Y.J.; Kim, B.K.; Lee, B.H.; Jo, K.I.; Lee, N.K.; Chung, C.H.; Lee, Y.C.; Lee, J.W. Purification and characterization of cellulase produced by Bacillus amyoliquefaciens DL-3 utilizing rice hull (2008), Biores. Technol., 99, 378-386.
[Ogura 2006] Ogura, J.; Toyoda, A.; Kurosawa, T.; Chong, A.L.; Chohnan, S.; Masaki, T. Purification, characterization, and gene analysis of cellulase (Cel8A) from Lysobacter sp. IB-9374 (2006), Biosci. Biotechnol. Biochem., 70, 2420-2428.
[Wulff 2006] Wulff, N.A.; Carrer, H.; Pascholati, S.F. Expression and purification of cellulase Xf818 from Xylella fastidiosa in Escherichia coli (2006), Curr. Microbiol., 53, 198-203.
[Kang 2007a] Kang, H.J.; Uegaki, K.; Fukada, H.; Ishikawa, K. Improvement of the enzymatic activity of the hyperthermophilic cellulase from Pyrococcus horikoshii (2007), Extremophiles, 11, 251-256.
[Voget 2006] Voget, S.; Steele, H.L.; Streit, W.R. Characterization of a metagenome-derived halotolerant cellulase (2006), J. Biotechnol., 126, 26-36.
[Wonganu 2008] Wonganu, B.; Pootanakit, K.; Boonyapakron, K.; Champreda, V.; Tanapongpipat, S.; Eurwilaichitr, L. Cloning, expression and characterization of a thermotolerant endoglucanase from Syncephalastrum racemosum (BCC18080) in Pichia pastoris (2008), Protein Expr. Purif., 58, 78-86.
[Zheng 2009] Zheng, B.; Yang, W.; Wang, Y.; Feng, Y.; Lou, Z. Crystallization and preliminary crystallographic analysis of thermophilic cellulase from Fervidobacterium nodosum Rt17-B1 (2009), Acta Crystallogr. Sect. F, 65, 219-222.
[Hilterhaus 2008] Hilterhaus, L.; Minow, B.; Mueller, J.; Berheide, M.; Quitmann, H.; Katzer, M.; Thum, O.; Antranikian, G.; Zeng, A.P.; Liese, A. Practical application of different enzymes immobilized on sepabeads (2008), Bioprocess Biosyst. Eng., 31, 163-171.
[Shibuya 2008] Shibuya, H.; Kikuchi, T. Purification and characterization of recombinant endoglucanases from the pine wood nematode Bursaphelenchus xylophilus (2008), Biosci. Biotechnol. Biochem., 72, 1325-1332.
[Maurelli 2008] Maurelli, L.; Giovane, A.; Esposito, A.; Moracci, M.; Fiume, I.; Rossi, M.; Morana, A. Evidence that the xylanase activity from Sulfolobus solfataricus Oalpha is encoded by the endoglucanase precursor gene (sso1354) and characterization of the associated cellulase activity (2008), Extremophiles, 12, 689-700.
[Luo 2010] Luo, H.; Yang, J.; Yang, P.; Li, J.; Huang, H.; Shi, P.; Bai, Y.; Wang, Y.; Fan, Y.; Yao, B. Gene cloning and expression of a new acidic family 7 endo-beta-1,3-1,4-glucanase from the acidophilic fungus Bispora sp. MEY-1 (2010), Appl. Microbiol. Biotechnol., 85, 1015-1023.
[Ni 2010] Ni, J.; Takehara, M.; Watanabe, H. Identification of activity related amino acid mutations of a GH9 termite cellulase (2010), Biores. Technol., 101, 6438-6446.
[Yang 2010] Yang, D.; Weng, H.; Wang, M.; Xu, W.; Li, Y.; Yang, H. Cloning and expression of a novel thermostable cellulase from newly isolated Bacillus subtilis strain I15 (2010), Mol. Biol. Rep., 37, 1923-1929.
[Bao 2011] Bao, L.; Huang, Q.; Chang, L.; Zhou, J.; Lu, H. Screening and characterization of a cellulase with endocellulase and exocellulase activity from yak rumen metagenome (2011), J. Mol. Catal. B, 73, 104-110.
[El-Sersy 2010] El-Sersy, N.; Abd-Elnaby, H.; Abou-Elela, G.; Ibrahim, H.; El-Toukhy, N. Optimization, economization and characterization of cellulase produced by marine Streptomyces ruber (2010), Afr. J. Biotechnol., 9, 6355-6364.
[Kim 2011a] Kim, H.W.; Ishikawa, K. Functional analysis of hyperthermophilic endocellulase from Pyrococcus horikoshii by crystallographic snapshots (2011), Biochem. J., 437, 223-230.
[Rastogi 2010] Rastogi, G.; Bhalla, A.; Adhikari, A.; Bischoff, K.M.; Hughes, S.R.; Christopher, L.P.; Sani, R.K. Characterization of thermostable cellulases produced by Bacillus and Geobacillus strains (2010), Biores. Technol., 101, 8798-8806.
[Bose 2011] Bose, S.; Barnes, C.A.; Petrich, J.W. Enhanced stability and activity of cellulase in an ionic liquid and the effect of pretreatment on cellulose hydrolysis (2011), Biotechnol. Bioeng., 109, 434-443.
[Girfoglio 2012] Girfoglio, M.; Rossi, M.; Cannio, R. Cellulose degradation by Sulfolobus solfataricus requires a cell-anchored endo-beta-1-4-glucanase (2012), J. Bacteriol., 194, 5091-5100.
[Ando 2002] Ando, S.; Ishida, H.; Kosugi, Y.; Ishikawa, K. Hyperthermostable endoglucanase from Pyrococcus horikoshii (2002), Appl. Environ. Microbiol., 68, 430-433.
[Huang 2005a] Huang, Y.; Krauss, G.; Cottaz, S.; Driguez, H.; Lipps, G. A highly acid-stable and thermostable endo-beta-glucanase from the thermoacidophilic archaeon Sulfolobus solfataricus (2005), Biochem. J., 385, 581-588.
[Klose 2012] Klose, H.; Röder, J.; Girfoglio, M.; Fischer, R.; Commandeur, U. Hyperthermophilic endoglucanase for in planta lignocellulose conversion (2012), Biotechnol. Biofuels, 5, 63.
[Kufner 2013] Kufner, K.; Lipps, G. Construction of a chimeric thermoacidophilic beta-endoglucanase (2013), BMC Biochem., 14, 11.
[Bragatto 2012] Bragatto, J.; Segato, F.; Cota, J.; Mello, D.B.; Oliveira, M.M.; Buckeridge, M.S.; Squina, F.M.; Driemeier, C. Insights on how the activity of an endoglucanase is affected by physical properties of insoluble celluloses (2012), J. Phys. Chem. B, 116, 6128-6136.
[Li 2013a] Li, X.; Yu, H.Y. Characterization of a halostable endoglucanase with organic solvent-tolerant property from Haloarcula sp. G10 (2013), Int. J. Biol. Macromol., 62, 101-106.
[Li 2013b] Li, X.; Yu, H.Y. Halostable cellulase with organic solvent tolerance from Haloarcula sp. LLSG7 and its application in bioethanol fermentation using agricultural wastes (2013), J. Ind. Microbiol. Biotechnol., 40, 1357-1365.
[Cheng 2012] Cheng, Y.; Ko, T.; Huang, J.; Wu, T.; Lin, C.; Luo, W.; Li, Q.; Ma, Y.; Huang, C.; Wang, A.; Liu, J.; Guo, R. Enhanced activity of Thermotoga maritima cellulase 12A by mutating a unique surface loop (2012), Appl. Microbiol. Biotechnol., 95, 661-669.
[Wang 2014] Wang, K.; Luo, H.; Bai, Y.; Shi, P.; Huang, H.; Xue, X.; Yao, B. A thermophilic endo-1,4-beta-glucanase from Talaromyces emersonii CBS394.64 with broad substrate specificity and great application potentials (2014), Appl. Microbiol. Biotechnol., 98, 7051-7060.
[Kishishita 2015] Kishishita, S.; Fujii, T.; Ishikawa, K. Heterologous expression of hyperthermophilic cellulases of archaea Pyrococcus sp. by fungus Talaromyces cellulolyticus (2015), J. Ind. Microbiol. Biotechnol., 42, 137-141.
[Asha 2012] Asha, B.M.; Revathi, M.; Yadav, A.; Sakthivel, N. Purification and characterization of a thermophilic cellulase from a novel cellulolytic strain, Paenibacillus barcinonensis (2012), J. Microbiol. Biotechnol., 22, 1501-1509.
[Chahed 2014] Chahed, H.; Ezzine, A.; Mlouka, A.B.; Hardouin, J.; Jouenne, T.; Marzouki, M.N. Biochemical characterization, molecular cloning, and structural modeling of an interesting beta-1,4-glucanase from Sclerotinia sclerotiorum (2014), Mol. Biotechnol., 56, 340-350.
[Saul 1990] Saul, D.J.; Williams, L.C.; Grayling, R.A.; Chamley, L.W.; Love, D.R.; Bergquist, P.L. celB, a gene coding for a bifunctional cellulase from the extreme thermophile "Caldocellum saccharolyticum" (1990), Appl. Environ. Microbiol., 56, 3117-3124.
[Dipasquale 2014] Dipasquale, L.; Romano, I.; Picariello, G.; Calandrelli, V.; Lama, L. Characterization of a native cellulase activity from an anaerobic thermophilic hydrogen-producing bacterium Thermosipho sp. strain 3 (2014), Ann. Microbiol., 64, 1493-1503.
[Rawat 2015] Rawat, R.; Kumar, S.; Chadha, B.S.; Kumar, D.; Oberoi, H.S. An acidothermophilic functionally active novel GH12 family endoglucanase from Aspergillus niger HO: purification, characterization and molecular interaction studies (2015), Antonie Van Leeuwenhoek, 107, 103-117.
[Boyce 2015] Boyce, A.; Walsh, G. Characterisation of a novel thermostable endoglucanase from Alicyclobacillus vulcanalis of potential application in bioethanol production (2015), Appl. Microbiol. Biotechnol., 99, 7515-7525.
[Olajuyigbe 2016] Olajuyigbe, F.; Nlekerem, C.; Ogunyewo, O. Production and characterization of highly thermostable beta-glucosidase during the biodegradation of methyl cellulose by Fusarium oxysporum (2016), Biochem. Res. Int., 2016, 3978124.
[Trudeau 2014] Trudeau, D.L.; Lee, T.M.; Arnold, F.H. Engineered thermostable fungal cellulases exhibit efficient synergistic cellulose hydrolysis at elevated temperatures (2014), Biotechnol. Bioeng., 111, 2390-2397.
[Gaur 2015] Gaur, R.; Tiwari, S. Isolation, production, purification and characterization of an organic-solvent-thermostable alkalophilic cellulase from Bacillus vallismortis RG-07 (2015), BMC Biotechnol., 15, 19.
[Leis 2015] Leis, B.; Heinze, S.; Angelov, A.; Pham, V.T.; Thuermer, A.; Jebbar, M.; Golyshin, P.N.; Streit, W.R.; Daniel, R.; Liebl, W. Functional screening of hydrolytic activities reveals an extremely thermostable cellulase from a deep-sea archaeon (2015), Front. Bioeng. Biotechnol., 3, 95.
[Huy 2016a] Huy, N.D.1; Nguyen, C.L.; Park, H.S.; Loc, N.H.; Choi, M.S.; Kim, D.H.; Seo, J.W.; Park, S.M. Characterization of a novel manganese dependent endoglucanase belongs in GH family 5 from Phanerochaete chrysosporium (2016), J. Biosci. Bioeng., 121, 154-159.
[Xu 2015b] Xu, X.; Li, J.; Zhang, W.; Huang, H.; Shi, P.; Luo, H.; Liu, B.; Zhang, Y., Zhang, Z., Fan, Y.; Yao, B. A neutral thermostable beta-1,4-glucanase from Humicola insolens Y1 with potential for applications in various industries (2015), PLoS One, 10, e0124925.
[Zhang 2015b] Zhang, J.; Shi, H.; Xu, L.; Zhu, X.; Li, X. Site-directed mutagenesis of a hyperthermophilic endoglucanase Cel12B from Thermotoga maritima based on rational design (2015), PLoS ONE, 10, e0133824.
[Woo 2014] Woo, M.H.; Chang, Y.H.; Lee, H.S.; Pak, P.J.; Kim, J.S.; Chung, N. First thermostable endo-beta-1,4-glucanase from newly isolated Xanthomonas sp. EC102 (2014), Protein J., 33, 110-117.
[Okano 2015] Okano, H.; Kanaya, E.; Ozaki, M.; Angkawidjaja, C.; Kanaya, S. Structure, activity, and stability of metagenome-derived glycoside hydrolase family 9 endoglucanase with an N-terminal Ig-like domain (2015), Protein Sci., 24, 408-419.
[Zhao 2015] Zhao, C.; Lu, X.; Deng, Y.; Huang, Y.; Liu, B. Purification and characterization of thermostable cellulase from consortium XM70 in terrestrial hot spring with sugarcane bagasse (2015), Trop. J. Pharm. Res., 14, 591-598.
[Tong 1980] Tong, C.C.; Cole, A.L.; Shepherd, M.G. Purification and properties of the cellulases from the thermophilic fungus Thermoascus aurantiacus (1980), Biochem. J., 191, 83-94.
[Moloney 1985] Moloney, A. P.; McCrae, S. I.; Wood, T. M.; Coughlan, M. P. Isolation and characterization of 1,4-beta-D-glucan glucanohydrolases of Talaromyces emersonii (1985), Biochem. J., 225, 365-374.
[Roy 1990] Roy, S. K.; S. K. Dey; S. K. Raha; Chakrabarty, S.L. Purification and properties of an extracellular endoglucanase from Myceliophthora thermophila D-14 (ATCC 48104) (1990), J. Gen. Microbiol., 136, 1967-1971.
[Zhao 2012] Zhao, J.; Shi, P.; Li, Z.; Yang, P.; Luo, H., Bai, Y., Wang, Y.; Yao, B. Two neutral thermostable cellulases from Phialophora sp. G5 act synergistically in the hydrolysis of filter paper (2012), Bioresour. Technol., 121, 404-410.
[Kawamori 1987] Kawamori, M.; Takayama, K.; Takasawa, S. Production of cellulases by a thermophilic fungus, Thermoascus aurantiacus a-131f (1987), Agric. Biol. Chem., 51, 647-654 .
[Meleiro 2017] Meleiro, L.; Carli, S.; Fonseca-Maldonado, R.; da Silva Torricillas, M.; Zimbardi, A.; Ward, R.; Jorge, J.; Furriel, R. Overexpression of a cellobiose-glucose-halotolerant endoglucanase from Scytalidium thermophilum (2017), Appl. Biochem. Biotechnol., 185, 316-333.
[Huang 2005b] Huang, Y.; Krauss, G.; Cottaz, S.; Driguez, H.; Lipps, G. A highly acid-stable and thermostable endo-beta-glucanase from the thermoacidophilic archaeon Sulfolobus solfataricus (2005), Biochem. J., 15, 581-588 .
[Merzlov 2015] Merzlov, D.A.; Zorov, I.N.; Dotsenko, G.S.; Denisenko, Y.A.; Rozhkova, A.M.; Satrutdinov, A.D.; Rubtsova, E.A.; Kondratieva, E.G.; Sinitsyn, A.P. Properties of enzyme preparations and homogeneous enzymes - endoglucanases EG2 Penicillium verruculosum and LAM Myceliophthora thermophila (2015), Biochemistry (Moscow), 80, 473-482 .
[Ganju 1989] Ganju, R.K.; Murthy, S.K.; Vithayathil, P.J. Purification and characterization of two cellobiohydrolases from Chaetomium thermophile var. coprophile (1989), Biochim. Biophys. Acta, 993, 266-274 .
[Margaritis 1981] Margaritis, A.; Creese, E. Thermal stability characteristics of cellulase enzymes produced by Sporotrichum thermophile (1981), Biotechnol. Lett., 3, 471-476 .
[Breuil 1986] Breuil, C.; Wojtczak, G.; Saddler, J. Production and localization of cellulases and beta-glucosidase from the thermophilic fungus Thielavia terrestris (1986), Biotechnol. Lett., 8, 673-676 .
[Dave 2015] Dave, B.; Sudhir, A.; Subramanian, R. Purification and properties of an endoglucanase from Thermoascus aurantiacus (2015), Biotechnol. Rep., 6, 85-90 .
[Moretti 2012] Moretti, M.M.; Bocchini-Martins, D.A.; Silva, R.D.; Rodrigues, A.; Sette, L.D.; Gomes, E. Selection of thermophilic and thermotolerant fungi for the production of cellulases and xylanases under solid-state fermentation (2012), Braz. J. Microbiol., 43, 1062-1071 .
[Arifoglu 2000] Arifoglu, N.; Oegel, Z.B. Avicel-adsorbable endoglucanase production by the thermophilic fungus Scytalidium thermophilum type culture Torula thermophila (2000), Enzyme Microb. Technol., 27, 560-569 .
[Miettinen-Oinonen 2004b] Miettinen-Oinonen, A.; Londesborough, J.; Joutsjoki, V.; Lantto, R.; Vehmaanpera, J. Three cellulases from Melanocarpus albomyces for textile treatment at neutral pH (2004), Enzyme Microb. Technol., 34, 332-341 .
[Silva 2013] Silva, J.C.; Guimaraes, L.H.; Salgado, J.C.; Furriel, R.P.; Polizeli, M.L.; Rosa, J.C.; Jorge, J.A. Purification and biochemical characterization of glucose-cellobiose-tolerant cellulases from Scytalidium thermophilum (2013), Folia Microbiol. (Praha), 58, 561-568 .
[de Cassia Pereira 2015] de Cassia Pereira, J.; Paganini Marques, N.; Rodrigues, A.; Brito de Oliveira, T.; Boscolo, M.; da Silva, R.; Gomes, E.; Bocchini Martins, D.A. Thermophilic fungi as new sources for production of cellulases and xylanases with potential use in sugarcane bagasse saccharification (2015), J. Appl. Microbiol., 118, 928-939 .
[Huy 2016b] Huy, N.D.; Nguyen, C.L.; Park, H.S.; Loc, N.H.; Choi, M.S.; Kim, D.H.; Seo, J.W.; Park, S.M. Characterization of a novel manganese dependent endoglucanase belongs in GH family 5 from Phanerochaete chrysosporium (2016), J. Biosci. Bioeng., 121, 154-159 .
[Kim 2011b] Kim, H.; Ishikawa, K. Functional analysis of hyperthermophilic endocellulase from Pyrococcus horikoshii by crystallographic snapshots (2011), Biochem. J., 437, 223-230 .
[Fusco 2018] Fusco, F.A.; Ronca, R.; Fiorentino, G.; Pedone, E.; Contursi, P.; Bartolucci, S.; Limauro, D. Biochemical characterization of a thermostable endomannanase/endoglucanase from Dictyoglomus turgidum (2018), Extremophiles, 22, 131-140 .
[Datta 2010] Datta, S.; Holmes, B.; Park, J.; Chen, Z.; Dibble, D.; Hadi, M.; Blanch, H.; Simmons, B.; Sapra, R. Ionic liquid tolerant hyperthermophilic cellulases for biomass pretreatment and hydrolysis (2010), Green Chem., 12, 338-345 .
[Song 2017] Song, J.M.; Hong, S.K.; An, Y.J.; Kang, M.H.; Hong, K.H.; Lee, Y.H.; Cha, S.S. Genetic and structural characterization of a thermo-tolerant, cold-active, and acidic endo-beta-1,4-glucanase from Antarctic springtail, Cryptopygus antarcticus (2017), J. Agric. Food Chem., 65, 1630-1640 .
[Lee 2017] Lee, J.; Seo, G.; An, S.; Kim, H. A cold-active acidophilic endoglucanase of Paenibacillus sp. Y2 isolated from soil in an alpine region (2017), J. Appl. Biol. Chem., 60, 257-263 .
[Zhou 2017] Zhou, Q.; Ji, P.; Zhang, J.; Li, X.; Han, C. Characterization of a novel thermostable GH45 endoglucanase from Chaetomium thermophilum and its biodegradation of pectin (2017), J. Biosci. Bioeng., 124, 271-276 .
[Younesi 2016] Younesi, F.; Pazhang, M.; Najavand, S.; Rahimizadeh, P.; Akbarian, M.; Mohammadian, M.; Khajeh, K. Deleting the Ig-like domain of Alicyclobacillus acidocaldarius endoglucanase Cel9A causes a simultaneous increase in the activity and stability (2016), Mol. Biotechnol., 58, 12-21 .
[Ueda 2016] Ueda, M.; Maruyama, T.; Kawasaki, K.; Nakazawa, M.; Sakaguchi, M. Purification, characterization, and gene cloning of a cold-adapted endo-1,4-beta-glucanase from Bellamya chinensis laeta (2016), Mol. Biotechnol., 58, 241-250 .
[Chen 2018a] Chen, X.; Li, W.; Ji, P.; Zhao, Y.; Hua, C.; Han, C. Engineering the conserved and noncatalytic residues of a thermostable beta-1,4-endoglucanase to improve specific activity and thermostability (2018), Sci. Rep., 8, 2954 .
[Godoy 2018] Godoy, A.S.; Pereira, C.S.; Ramia, M.P.; Silveira, R.L.; Camilo, C.M.; Kadowaki, M.A.; Lange, L.; Busk, P.K.; Nascimento, A.S.; Skaf, M.S.; Polikarpov, I. Structure, computational and biochemical analysis of PcCel45A endoglucanase from Phanerochaete chrysosporium and catalytic mechanisms of GH45 subfamily C members (2018), Sci. Rep., 8, 3678 .
[Ul Haq 2015] Ul Haq, I.; Muneer, B.; Hussain, Z.; Khan, M.; Afzal, S.; Majeed, S.; Akram, F.; Akmal, S. Thermodynamic and saccharification analysis of cloned GH12 endo-1,4-beta-glucanase from Thermotoga petrophila in a mesophilic host (2015), Protein Pept. Lett., 22, 785-794 .
[Zeng 2018] Zeng, X.; Xue, D. Increasing of activity and thermostability of cold active butanol-tolerant endoglucanase from a marine Rhodococcus sp. under high concentrations of butanol condition (2018), 3 Biotech, 8, 265 .
[Zheng 2018] Zheng, F.; Vermaas, J.; Zheng, J.; Wang, Y.; Tu, T.; Wang, X.; Xie, X.; Yao, B.; Beckham, G.; Luo, H. Activity and thermostability of GH5 endoglucanase chimeras from mesophilic and thermophilic parents (2018), Appl. Environ. Microbiol., 85, e02079-18 .
[Cha 2018] Cha, J.H.; Yoon, J.J.; Cha, C.J. Functional characterization of a thermostable endoglucanase belonging to glycoside hydrolase family 45 from Fomitopsis palustris (2018), Appl. Microbiol. Biotechnol., 102, 6515-6523 .
[Saxena 2018] Saxena, H.; Hsu, B.; de Asis, M.; Zierke, M.; Sim, L.; Withers, S.G.; Wakarchuk, W. Characterization of a thermostable endoglucanase from Cellulomonas fimi ATCC484 (2018), Biochem. Cell Biol., 96, 68-76 .
[Prajapati 2018] Prajapati, B.P.; Kumar Suryawanshi, R.; Agrawal, S.; Ghosh, M.; Kango, N. Characterization of cellulase from Aspergillus tubingensis NKBP-55 for generation of fermentable sugars from agricultural residues (2018), Biores. Technol., 250, 733-740 .
[Nath 2019] Nath, P.; Dhillon, A.; Kumar, K.; Sharma, K.; Jamaldheen, S.B.; Moholkar, V.S.; Goyal, A. Development of bi-functional chimeric enzyme (CtGH1-L1-CtGH5-F194A) from endoglucanase (CtGH5) mutant F194A and ?-1,4-glucosidase (CtGH1) from Clostridium thermocellum with enhanced activity and structural integrity (2019), Biores. Technol., 282, 494-501 .
[Jeng 2019] Jeng, W.Y.; Liu, C.I.; Lu, T.J.; Lin, H.J.; Wang, N.C.; Wang, A.H. Crystal structures of the C-terminally truncated endoglucanase Cel9Q from Clostridium thermocellum complexed with cellodextrins and Tris (2019), ChemBioChem, 20, 295-307 .
[Berto 2019] Berto, G.L.; Velasco, J.; Tasso Cabos Ribeiro, C.; Zanphorlin, L.M.; Noronha Domingues, M.; Tyago Murakami, M.; Polikarpov, I.; de Oliveira, L.C.; Ferraz, A.; Segato, F. Functional characterization and comparative analysis of two heterologous endoglucanases from diverging subfamilies of glycosyl hydrolase family 45 (2019), Enzyme Microb. Technol., 120, 23-35 .
[Khalili Ghadikolaei 2018] Khalili Ghadikolaei, K.; Gharechahi, J.; Haghbeen, K.; Akbari Noghabi, K.; Hosseini Salekdeh, G.; Shahbani Zahiri, H. A cold-adapted endoglucanase from camel rumen with high catalytic activity at moderate and low temperatures an anomaly of truly cold-adapted evolution in a mesophilic environment (2018), Extremophiles, 22, 315-326 .
[Li 2018a] Li, Z.; Pei, X.; Zhang, Z.; Wei, Y.; Song, Y.; Chen, L.; Liu, S.; Zhang, S.H. The unique GH5 cellulase member in the extreme halotolerant fungus Aspergillus glaucus CCHA is an endoglucanase with multiple tolerance to salt, alkali and heat prospects for straw degradation applications (2018), Extremophiles, 22, 675-685 .
[Chen 2018b] Chen, C.C.; Gao, G.J.; Kao, A.L.; Tsai, Z.C. Bi-functional fusion enzyme (EG-M-Xyn)EG-M-Xyn displaying endoglucanase and xylanase activities and its utility in improving lignocellulose degradation (2018), Int. J. Biol. Macromol., 111, 722-729 .
[Hua 2018] Hua, C.; Li, W.; Han, W.; Wang, Q.; Bi, P.; Han, C.; Zhu, L. Characterization of a novel thermostable GH7 endoglucanase from Chaetomium thermophilum capable of xylan hydrolysis (2018), Int. J. Biol. Macromol., 117, 342-349 .
[Zhao 2018] Zhao, J.; Guo, C.; Zhang, L.; Tian, C. Biochemical and functional characterization of a novel thermoacidophilic, heat and halo-ionic liquids tolerant endo-beta-1,4-glucanase from saline-alkaline lake soil microbial metagenomic DNA (2018), Int. J. Biol. Macromol., 118, 1035-1044 .
[Boyce 2018] Boyce, A.; Walsh, G. Expression and characterisation of a thermophilic endo-1,4-beta-glucanase from Sulfolobus shibatae of potential industrial application (2018), Mol. Biol. Rep., 45, 2201-2211 .
[Mohammad 2019] Mohammad, S.F.; Feng, Y.; Yang, G. Optimization of cell culture and cell disruption processes to enhance the production of thermophilic cellulase FnCel5A in E.coli using response surface methodology (2019), PLoS ONE, 14, e0210595 .
[Ma 2020] Ma, L.; Aizhan, R.; Wang, X.; Yi, Y.; Shan, Y.; Liu, B.; Zhou, Y.; Lue, X. Cloning and characterization of low-temperature adapted GH5-CBM3 endo-cellulase from Bacillus subtilis 1AJ3 and their application in the saccharification of switchgrass and coffee grounds (2020), AMB Express, 10, 42.